OptFlux repository model iSO783: Glutamate Metabolism
Organism: Shewanella oneidensis MR-1
7 reactions and 11 genes.

1. glutamine synthetase (GLNS), EC 6.3.1.2
   ATP + L Glutamate + Ammonium => ADP + L Glutamine + H + Phosphate  (cytosol)
   Genes: SO4410

2. Glutaminyl tRNA synthetase (GLNTRS), EC 6.1.1.18
   ATP + L Glutamine + tRNA Gln HOX => AMP + L Glutaminyl tRNA Gln + Diphosphate  (cytosol)
   Genes: SO1786

3. glutaminase (GLUN), EC 3.5.1.2
   L Glutamine + H2O => L Glutamate + Ammonium  (cytosol)
   Genes: SO3365 or (SO0613 and SO2221)

4. glutamate dehydrogenase NAD (GLUDx), EC 1.4.1.2
   L Glutamate + H2O + NAD+ <=> 2 Oxoglutarate + H + Nicotinamide adenine dinucleotide reduced + Ammonium  (cytosol)
   Genes: SO2593

5. glutamate synthase NADPH (GLUSy), EC 1.4.1.13
   2 Oxoglutarate + L Glutamine + H + Nicotinamide adenine dinucleotide phosphate reduced => 2 L Glutamate + NADP+  (cytosol)
   Genes: (SO0750 and SO1325) or (SO1324 and SO1325)

6. Glutamyl tRNA synthetase (GLUTRS), EC 6.1.1.17
   ATP + L Glutamate + tRNA Glu HOX => AMP + L Glutamyl tRNA Glu + Diphosphate  (cytosol)
   Genes: SO3130

7. glutamyl tRNA reductase (GLUTRR), EC 1.2.1.70
   L Glutamyl tRNA Glu + H + Nicotinamide adenine dinucleotide phosphate reduced => L Glutamate 1 semialdehyde + NADP+ + tRNA Glu HOX  (cytosol)
   Genes: SO3834